Complex: Glucosidase II complex
Organism: Homo sapiens
Complex Portal accession: CPX-6822
Also called: Glucosidase 2 complex; GII complex; Alpha-glucosidase II complex; Alpha-glucosidase 2 complex
Assembly: Heterodimer

Glycoside hydrolase which catalyzes trimming of the terminal glucose residues of N‐glycan in glycoprotein processing in the endoplasmic reticulum. Glc3Man9GlcNAc2 is attached to nascent glycoproteins and presents various carbohydrate epitopes to lectins operating as molecular chaperones, cargo receptors, and degradation mediators. The D1 branch of the initial glycoform is capped by a triglucosyl moiety, Glc-alpha1,2-Glc-alpha1,3-Glc. Glucosidase I (Q13724) removes the outermost alpha1,2-linked glucose from the D1 branch and then glucosidase II trims the second and third alpha1,3-linked glucose residues by catalyzing hydrolyses at the Glc-alpha1,3-Glc and Glc-alpha1,3-Man glycosidic linkages. This triggers disengagement of glycoproteins from chaperone complexes for anterograde transport to the Golgi apparatus if they are successfully folded.

Gene Ontology: glucosidase II complex (GO:0017177); endoplasmic reticulum lumen (GO:0005788); oligosaccharide binding (GO:0070492); N-glycan processing (GO:0006491); Glc2Man9GlcNAc2 oligosaccharide glucosidase activity (GO:0106407)

Components:
- PRKCSH (Glucosidase 2 subunit beta, UniProt P14314), 1 copy
- GANAB (Neutral alpha-glucosidase AB, UniProt Q14697), 1 copy

Disease: Autosomal dominant polycystic kidney disease (ADPKD) is an inherited condition that causes small, fluid-filled sacs called cysts to develop in the kidneys [EFO:1001496].
EC: 3.2.1.207
Rhea reactions: RHEA:55996, RHEA:56000
Reactome: R-HSA-532671
hu.MAP: huMAP3_06101.1
Evidence: physical interaction evidence used in manual assertion (ECO:0000353); intact:EBI-27028821
References: PMID 10929008